MNXR129812: glutathione transferase

Reaction: 4-Nitrocinnamaldehyde (MNXM165057) + glutathione (MNXM490899) = 4-Nitrocinnamaldehyde glutathione conjugate (MNXM166450)
Not balanced or not checked.
Compounds:
- 4-Nitrocinnamaldehyde (MNXM165057; sabiorkM:25482), C9H7NO3, charge 0, SMILES O=CC=CC1=CC=C([N+](=O)[O-])C=C1
- glutathione (MNXM490899; chebi:57925), C10H16N3O6S, charge -1, SMILES [NH3+][C@@H](CCC(=O)N[C@@H](CS)C(=O)NCC(=O)[O-])C(=O)[O-]
- 4-Nitrocinnamaldehyde glutathione conjugate (MNXM166450; sabiorkM:25480)
EC numbers: 2.5.1.18 (glutathione transferase)

The same reaction in each source database:
- SABIO-RK 10538: Reduced glutathione + 4-Nitrocinnamaldehyde = 4-Nitrocinnamaldehyde glutathione conjugate
